# FBXW8
Organism: Homo sapiens
Identifier: Q8N3Y1
Protein name: F-box/WD repeat-containing protein 8

Regulation collected from pathway and interaction resources:
DEPTOR+EEF1A1+MLST8+MTOR+PRR5+RICTOR complex activates FBXW8 [SIGNOR; PMID 23142081]
FOXP3 (Forkhead box protein P3) regulates transcription of FBXW8 [HTRIdb; PMID 20554955]
Phosphorylation at Ser85 by EEF1A1 [SIGNOR; PMID 23142081]; DEPTOR [SIGNOR; PMID 23142081]; RICTOR [SIGNOR; PMID 23142081]; PRR5 [SIGNOR; PMID 23142081]; MLST8 [SIGNOR; PMID 23142081]; MTOR [SIGNOR; PMID 23142081]
Binding partners, no direction known: CUL7 [BioGRID, HINT, HPRD, InnateDB; PMID 23029530, 12904573, 21572988, 34478796, 35982156, 10531037]; SKP1 [HINT, HPRD, IntAct, SPIKE; PMID 15070733, 20596027, 21572988, 33961781, 34478796, 35982156, 10531037, 12481031, 17145710]

Intercellular roles and location: intracellular